Curated chemical-gene interactions, Comparative Toxicogenomics Database
Organism: organism not stated

Interactions in context:
- the compound binds to and results in decreased activity of GABBR1 protein (PMID 11271399)

Compound: (+)-(S)-5,5-dimethylmorpholinyl-2-acetic acid (MeSH C095804)
